Possible Homo sapiens genes, matched automatically to the figure's text: LYST, C2, DLX4

Caption: Schematic representation of the biosynthetic pathway of flavonoid compounds. Enzyme names are (gene names in parentheses): PAL, Phenylalanine ammonia lyase; C4H, Cinnamate-4-hydroxylase; 4CL, 4-coumarate: coenzymeA ligase; C3'H, p-coumarate 3'-hydroxlase; CHS (c2), Chalcone synthase; CHI (chi1), Chalcone isomerase, DFR (a1), Dihydroflavonol reductase; and F3'H, Flavonoid 3'-hydroxylase (pr1). Pathway modeled after [,,,,].
Paper: A Sorghum MYB Transcription Factor Induces 3-Deoxyanthocyanidins and Enhances Resistance against Leaf Blights in Maize. Farag Ibraheem, et al. Molecules. 2015 Feb;20(2):2388-2404. PMC6272393, F1
Pathway figure: Schematic representation of the biosynthetic pathway of flavonoid compounds
